Lactose degradation: steps and enzymes across species

Class: Carbohydrate metabolism. Curated in 48 organisms.

Regulators:
- HTH-type transcriptional regulator LacR, 1 protein

Sub-pathway: D-galactose 6-phosphate and beta-D-glucose from lactose 6-phosphate
Step 1 of 1:
- 6-phospho-beta-galactosidase (EC 3.2.1.85), 45 proteins: a 6-phospho-beta-D-galactoside + H2O = D-galactose 6-phosphate + an alcohol
- 6-phospho-beta-galactosidase 1 (EC 3.2.1.85), 2 proteins: a 6-phospho-beta-D-galactoside + H2O = D-galactose 6-phosphate + an alcohol
- 6-phospho-beta-galactosidase 2 (EC 3.2.1.85), 2 proteins: a 6-phospho-beta-D-galactoside + H2O = D-galactose 6-phosphate + an alcohol
